microRNA: mmu-miR-3968
Species: Mus musculus
Database: miRTarBase
Content: experimentally tested microRNA to target interactions; genes are those of the organism named

Weak evidence from HITS-CLIP, PMID 19536157 (1):
- Chlsn (cholesin)

Weak evidence from HITS-CLIP, PMID 21258322 (5):
Cdr2l, Rsbn1l, Apcdd1, Vav1, Prdm2

Weak evidence from HITS-CLIP, PMID 23142080 (2):
- Nr2c1 (nuclear receptor subfamily 2, group C, member 1)
- Acvr1c (activin A receptor, type IC)

Weak evidence from HITS-CLIP, PMID 25083871 (5):
- Akr1c14 (aldo-keto reductase family 1, member C14)
- Elovl7 (ELOVL fatty acid elongase 7)
- Lrch1 (leucine-rich repeats and calponin homology (CH) domain containing 1)
- Nfia (nuclear factor I/A)
- Tram1l1 (translocation associated membrane protein 1-like 1)
